Reaction catalysed:
- L-methionyl-[F-actin] + NADPH + O2 + H(+) = L-methionyl-(R)-S-oxide-[F-actin] + NADP(+) + H2O
Rhea reactions: L-methionyl(44)-[F-actin] + NADPH + O2 + H(+) = L-methionyl(44)-(R)-S-oxide-[F-actin] + NADP(+) + H2O (RHEA:24722); L-methionyl(47)-[F-actin] + NADPH + O2 + H(+) = L-methionyl(47)-(R)-S-oxide-[F-actin] + NADP(+) + H2O (RHEA:49676); L-methionyl-[F-actin] + NADPH + O2 + H(+) = L-methionyl-(R)-S-oxide-[F-actin] + NADP(+) + H2O (RHEA:51308)
Cofactors recorded on its proteins: FAD (17)

Swiss-Prot proteins (17 in 7 organisms):
- Bos taurus (Bovine): MICAL1 (F1MH07), MICAL2 (F1MF74), MICAL3 (G3MWR8)
- Danio rerio (Zebrafish) (Brachydanio rerio): mical2b (F1RA39), mical3a (F1QH17), mical3b (F1QWK4), mical1 (E7F9T0)
- Drosophila melanogaster (Fruit fly): Mical (Q86BA1)
- Homo sapiens (Human): MICAL1 (Q8TDZ2), MICAL2 (O94851), MICAL3 (Q7RTP6)
- Mus musculus (Mouse): Mical1 (Q8VDP3), Mical2 (Q8BML1), Mical3 (Q8CJ19)
- Rattus norvegicus (Rat): Mical1 (D3ZBP4), Mical2 (D4A1F2)
- Xenopus tropicalis (Western clawed frog) (Silurana tropicalis): mical2 (F6QZ15)

This is EC 1.14.13.225, F-actin monooxygenase.
Class: Oxidoreductases (EC 1.-.-.-) > Acting on paired donors, with incorporation or reduction of molecular oxygen. The oxygen incorporated need not be derived from O2 (EC 1.14.-.-) > With NADH or NADPH as one donor, and incorporation of one atom of oxygen (EC 1.14.13.-)
Comments:
- The enzyme, characterized from the fruit fly Drosophila melanogaster, is a multi-domain oxidoreductase that acts as an F-actin disassembly factor.
- The enzyme selectively reduces two L-Met residues of F-actin, causing fragmentation of the filaments and preventing repolymerization.
- Free methionine is not a substrate.
- The reaction is stereospecific and generates the (R)-sulfoxide.
